A human signalling or metabolic network element (an asterisk marks a variant)

Definition
P -| DDX3X == (IKBKE+TBK1)

Steps
1. P inhibits DDX3X.
2. DDX3X forms a complex with (IKBKE+TBK1).

Perturbants
K21037 (P)  P; Hepadnavirus DNA polymerase / reverse transcriptase / RNase H

Genes
DDX3X; DEAD-box helicase 3 X-linked (GeneID 1654)
IKBKE; inhibitor of nuclear factor kappa B kinase subunit epsilon (GeneID 9641)
TBK1; TANK binding kinase 1 (GeneID 29110)

Name of this network: HBV pol to TLR3-IRF3 signaling pathway
KEGG network element N00552, Homo sapiens
Type: Pathogen

Network maps
TLR signaling (nt06517)
Hepatocellular carcinoma (nt06263)
Hepatitis B virus (HBV) (nt06162)

Pathways
Hepatitis B (hsa05161)

Diseases
Hepatocellular carcinoma (H00048)

References
Yu S et al. Hepatitis B virus polymerase inhibits RIG-I- and Toll-like receptor 3-mediated beta interferon induction in human hepatocytes through interference with interferon regulatory factor 3 activation and dampening of the interaction between TBK1/IKKepsilon and DDX3. J Gen Virol 91:2080-90 (2010) doi:10.1099/vir.0.020552-0
Revill P and Yuan Z. New insights into how HBV manipulates the innate immune response to establish acute and persistent infection. Antivir Ther 18:1-15 (2013) doi:10.3851/IMP2542
Ariumi Y. Multiple functions of DDX3 RNA helicase in gene regulation, tumorigenesis, and viral infection. Front Genet 5:423 (2014) doi:10.3389/fgene.2014.00423
